EC 3.4.11.2: membrane alanyl aminopeptidase (BRENDA) (part 14 of 21)
Reaction: Release of an N-terminal amino acid, Xaa-/-Yaa- from a peptide, amide or arylamide. Xaa is preferably Ala, but may be most amino acids including Pro (slow action). When a terminal hydrophobic residue is followed by a prolyl residue, the two may be released as an intact Xaa-Pro dipeptide

kcat:
- 0.04-1.97 s-1 for L-Ala-7-amido-4-methylcoumarin (pH 7.0, 30°C); Mizuhopecten yessoensis [Umetsu 2003]
- 0.052-2.1 s-1 for L-Met-4-nitroanilide (pH 8.0, 37°C); Cucumis sativus [Yamauchi 2001]
- 1 s-1 for VVYPWTQRF (pH 8.0, 37°C); Sus scrofa [John 2008]
- 1 s-1 for VYPWTQRF (pH 8.0, 37°C); Sus scrofa [John 2008]
- 1.19 s-1 for 3-OH-L-Pro-2-NaI-7-amido-4-carbamoylmethylcoumarin (pH 7.5, 37°C); Neisseria meningitidis [Weglarz-Tomczak 2013]
- 1.64 s-1 for L-neopentyl-Gly-7-amido-4-carbamoylmethylcoumarin (pH 7.5, 37°C); Neisseria meningitidis [Weglarz-Tomczak 2013]
- 1.66 s-1 for L-Tyr-7-amido-4-carbamoylmethylcoumarin (pH 7.5, 37°C); Neisseria meningitidis [Weglarz-Tomczak 2013]
- 1.72 s-1 for L-Igl-7-amido-4-carbamoylmethylcoumarin (pH 7.5, 37°C); Neisseria meningitidis [Weglarz-Tomczak 2013]
- 12.7 s-1 for L-hTyr-7-amido-4-carbamoylmethylcoumarin (pH 7.5, 37°C); Neisseria meningitidis [Weglarz-Tomczak 2013]
- 13 s-1 for L-hPhe-7-amido-4-carbamoylmethylcoumarin (pH 7.5, 37°C); Neisseria meningitidis [Weglarz-Tomczak 2013]
- 13.1 s-1 for L-Arg-7-amido-4-carbamoylmethylcoumarin (pH 7.5, 37°C); Neisseria meningitidis [Weglarz-Tomczak 2013]
- 13.8 s-1 for L-2-amino-3-(2-benzothiazolyl)butyric acid-7-amido-4-carbamoylmethylcoumarin (pH 7.5, 37°C); Neisseria meningitidis [Weglarz-Tomczak 2013]
- 149 s-1 for L-Ala-2-naphthylamide (pH 8.0, 37°C); Cucumis sativus [Yamauchi 2001]
- 158 s-1 for L-Arg-4-nitroanilide (pH 7.0, 37°C, recombinant enzyme); Escherichia coli [Golich 2006]
- 174 s-1 for Leu-p-nitroanilide; Sus scrofa [Wachsmuth 1966a]
- 18.7 s-1 for L-Lys-4-nitroanilide (native enzyme, pH 7.0, 37°C); Streptomyces sp. [Hatanaka 2007]
- 19.3 s-1 for L-Arg-2-naphthylamide (pH 8.0, 37°C); Cucumis sativus [Yamauchi 2001]
- 2.33 s-1 for LVVYPWTQRF (pH 8.0, 37°C); Sus scrofa [John 2008]
- 2.6 s-1 for L-2-NaI-7-amido-4-carbamoylmethylcoumarin (pH 7.5, 37°C); Neisseria meningitidis [Weglarz-Tomczak 2013]
- 2.65 s-1 for L-hLeu-7-amido-4-carbamoylmethylcoumarin (pH 7.5, 37°C); Neisseria meningitidis [Weglarz-Tomczak 2013]
- 2.72 s-1 for L-Nle-7-amido-4-carbamoylmethylcoumarin (pH 7.5, 37°C); Neisseria meningitidis [Weglarz-Tomczak 2013]
- 21.3 s-1 for L-Lys-4-nitroanilide (recombinant enzyme, pH 7.0, 37°C); Streptomyces sp. [Hatanaka 2007]
- 23.1 s-1 for L-Lys-2-naphthylamide (pH 8.0, 37°C); Cucumis sativus [Yamauchi 2001]
- 28.4 s-1 for L-Ala-7-amido-4-carbamoylmethylcoumarin (pH 7.5, 37°C); Neisseria meningitidis [Weglarz-Tomczak 2013]
- 29.5 s-1 for L-Ala-4-nitroanilide (pH 7.0, 30°C); Mizuhopecten yessoensis [Umetsu 2003]
- 290 s-1 for L-Lys-4-nitroanilide; Escherichia coli [Bhosale 2010]
- 3.19 s-1 for L-hCha-7-amido-4-carbamoylmethylcoumarin (pH 7.5, 37°C); Neisseria meningitidis [Weglarz-Tomczak 2013]
- 3.24 s-1 for 6-Obzl-L-Nle-7-amido-4-carbamoylmethylcoumarin (pH 7.5, 37°C); Neisseria meningitidis [Weglarz-Tomczak 2013]
- 3.33 s-1 for L-Nva-7-amido-4-carbamoylmethylcoumarin (pH 7.5, 37°C); Neisseria meningitidis [Weglarz-Tomczak 2013]
- 3.45 s-1 for L-Leu-7-amido-4-carbamoylmethylcoumarin (pH 7.5, 37°C); Neisseria meningitidis [Weglarz-Tomczak 2013]
- 3.64 s-1 for L-Asp(Bzl)-7-amido-4-carbamoylmethylcoumarin (pH 7.5, 37°C); Neisseria meningitidis [Weglarz-Tomczak 2013]
- 3.84 s-1 for L-Cha-7-amido-4-carbamoylmethylcoumarin (pH 7.5, 37°C); Neisseria meningitidis [Weglarz-Tomczak 2013]
- 303 s-1 for Ala-2-naphthylamide; Homo sapiens [Tokioka-Terao 1984]
- 33.2 s-1 for Leu5-enkephalin; Sus scrofa [Luciani 1998]
- 34.3 s-1 for L-Ala-4-nitroanilide (pH 8.0, 37°C); Cucumis sativus [Yamauchi 2001]
- 354 s-1 for L-Ala-4-nitroanilide (pH 7.0, 37°C, recombinant enzyme); Escherichia coli [Golich 2006]
- 4.16 s-1 for L-hSer(Bzl)-7-amido-4-carbamoylmethylcoumarin (pH 7.5, 37°C); Neisseria meningitidis [Weglarz-Tomczak 2013]
- 4.4 s-1 for L-Leu-4-nitroanilide (pH 7.0, 37°C, recombinant enzyme); Escherichia coli [Golich 2006]
- 4.9 s-1 for L-allyl-Gly-7-amido-4-carbamoylmethylcoumarin (pH 7.5, 37°C); Neisseria meningitidis [Weglarz-Tomczak 2013]
- 45.2 s-1 for Gly-4-nitroanilide (pH 8.0, 37°C); Cucumis sativus [Yamauchi 2001]
- 5.05 s-1 for 4-Cl-L-Phe-7-amido-4-carbamoylmethylcoumarin (pH 7.5, 37°C); Neisseria meningitidis [Weglarz-Tomczak 2013]
- 5.25 s-1 for L-Abu(Bth)-7-amido-4-carbamoylmethylcoumarin (pH 7.5, 37°C); Neisseria meningitidis [Weglarz-Tomczak 2013]
- 5.6 s-1 for L-Glu(Bzl)-7-amido-4-carbamoylmethylcoumarin (pH 7.5, 37°C); Neisseria meningitidis [Weglarz-Tomczak 2013]
- 5.99 s-1 for L-Met-7-amido-4-carbamoylmethylcoumarin (pH 7.5, 37°C); Neisseria meningitidis [Weglarz-Tomczak 2013]
- 53 s-1 for L-Ala-L-Ala-L-Phe-7-amido-4-methylcoumarin; Escherichia coli [Bhosale 2010]
- 6.15 s-1 for L-Lys-7-amido-4-carbamoylmethylcoumarin (pH 7.5, 37°C); Neisseria meningitidis [Weglarz-Tomczak 2013]
- 6.23 s-1 for L-hSer-7-amido-4-carbamoylmethylcoumarin (pH 7.5, 37°C); Neisseria meningitidis [Weglarz-Tomczak 2013]
- 6.7 s-1 for L-Leu-4-nitroanilide (pH 8.0, 37°C); Cucumis sativus [Yamauchi 2001]
- 7.25 s-1 for L-Arg(NO2)-7-amido-4-carbamoylmethylcoumarin (pH 7.5, 37°C); Neisseria meningitidis [Weglarz-Tomczak 2013]
- 7.74 s-1 for L-propargyl-Gly-7-amido-4-carbamoylmethylcoumarin (pH 7.5, 37°C); Neisseria meningitidis [Weglarz-Tomczak 2013]
- 7600 s-1 for L-Ala-4-nitroanilide (pH 7.5, 43°C); Novosphingobium capsulatum [Byun 2001]
- 8.63 s-1 for L-hArg-7-amido-4-carbamoylmethylcoumarin (pH 7.5, 37°C); Neisseria meningitidis [Weglarz-Tomczak 2013]
- 80 s-1 for L-Met-7-amido-4-methylcoumarin; Escherichia coli [Bhosale 2010]
- 860 s-1 for L-Ala-2-naphthylamide (pH 7.5, 43°C); Novosphingobium capsulatum [Byun 2001]
- 87 s-1 for L-Ser-2-naphthylamide (pH 8.0, 37°C); Cucumis sativus [Yamauchi 2001]
- 9.49 s-1 for L-Ala-7-amido-4-methylcoumarin (pH 7.0, 30°C); Mizuhopecten yessoensis [Umetsu 2003]
- 9.72 s-1 for L-Met-4-nitroanilide (pH 8.0, 37°C); Cucumis sativus [Yamauchi 2001]
- 90 s-1 for L-Leu-7-amido-4-methylcoumarin; Escherichia coli [Bhosale 2010]
- 92 s-1 for Gly-7-amido-4-methylcoumarin; Escherichia coli [Bhosale 2010]

kcat/KM:
- 0.83 mM-1 s-1 for L-Leu-7-amido-4-methylcoumarin (pH 8, 37°C); Trypanosoma congolense [Pillay 2013]
- 1000 mM-1 s-1 for L-Lys-4-nitroanilide; Escherichia coli [Bhosale 2010]
- 111 mM-1 s-1 for L-Glu(Bzl)-7-amido-4-carbamoylmethylcoumarin (pH 7.5, 37°C); Neisseria meningitidis [Weglarz-Tomczak 2013]
- 116 mM-1 s-1 for L-Nva-7-amido-4-carbamoylmethylcoumarin (pH 7.5, 37°C); Neisseria meningitidis [Weglarz-Tomczak 2013]
- 120 mM-1 s-1 for L-Arg(NO2)-7-amido-4-carbamoylmethylcoumarin (pH 7.5, 37°C); Neisseria meningitidis [Weglarz-Tomczak 2013]
- 126 mM-1 s-1 for L-Ala-L-Ala-L-Phe-7-amido-4-methylcoumarin; Escherichia coli [Bhosale 2010]
- 129 mM-1 s-1 for L-hPhe-7-amido-4-carbamoylmethylcoumarin (pH 7.5, 37°C); Neisseria meningitidis [Weglarz-Tomczak 2013]
- 163 mM-1 s-1 for L-Ala-7-amido-4-carbamoylmethylcoumarin (pH 7.5, 37°C); Neisseria meningitidis [Weglarz-Tomczak 2013]
- 173 mM-1 s-1 for L-Abu(Bth)-7-amido-4-carbamoylmethylcoumarin (pH 7.5, 37°C); Neisseria meningitidis [Weglarz-Tomczak 2013]
- 1807 mM-1 s-1 for L-Ala-7-amido-4-methylcoumarin (pH 8, 37°C); Trypanosoma congolense [Pillay 2013]
- 1853 mM-1 s-1 for L-Ala-7-amido-4-methylcoumarin (pH 8, 37°C); Trypanosoma congolense [Pillay 2013]
- 2.21 mM-1 s-1 for L-Leu-7-amido-4-methylcoumarin (pH 8, 37°C); Trypanosoma congolense [Pillay 2013]
- 205 mM-1 s-1 for L-Arg-7-amido-4-carbamoylmethylcoumarin (pH 7.5, 37°C); Neisseria meningitidis [Weglarz-Tomczak 2013]
- 21 mM-1 s-1 for 3-OH-L-Pro-2-NaI-7-amido-4-carbamoylmethylcoumarin (pH 7.5, 37°C); Neisseria meningitidis [Weglarz-Tomczak 2013]
- 235 mM-1 s-1 for L-Met-7-amido-4-methylcoumarin; Escherichia coli [Bhosale 2010]
- 27 mM-1 s-1 for L-neopentyl-Gly-7-amido-4-carbamoylmethylcoumarin (pH 7.5, 37°C); Neisseria meningitidis [Weglarz-Tomczak 2013]
- 270 mM-1 s-1 for L-hTyr-7-amido-4-carbamoylmethylcoumarin (pH 7.5, 37°C); Neisseria meningitidis [Weglarz-Tomczak 2013]
- 28 mM-1 s-1 for L-hSer(Bzl)-7-amido-4-carbamoylmethylcoumarin (pH 7.5, 37°C); Neisseria meningitidis [Weglarz-Tomczak 2013]
- 292 mM-1 s-1 for Gly-7-amido-4-methylcoumarin; Escherichia coli [Bhosale 2010]
- 31 mM-1 s-1 for L-Asp(Bzl)-7-amido-4-carbamoylmethylcoumarin (pH 7.5, 37°C); Neisseria meningitidis [Weglarz-Tomczak 2013]
- 31 mM-1 s-1 for L-Cha-7-amido-4-carbamoylmethylcoumarin (pH 7.5, 37°C); Neisseria meningitidis [Weglarz-Tomczak 2013]
- 312 mM-1 s-1 for L-hArg-7-amido-4-carbamoylmethylcoumarin (pH 7.5, 37°C); Neisseria meningitidis [Weglarz-Tomczak 2013]
- 330 mM-1 s-1 for L-Leu-7-amido-4-methylcoumarin; Escherichia coli [Bhosale 2010]
- 34 mM-1 s-1 for 4-Cl-L-Phe-7-amido-4-carbamoylmethylcoumarin (pH 7.5, 37°C); Neisseria meningitidis [Weglarz-Tomczak 2013]
- 35 mM-1 s-1 for L-Igl-7-amido-4-carbamoylmethylcoumarin (pH 7.5, 37°C); Neisseria meningitidis [Weglarz-Tomczak 2013]
- 36 mM-1 s-1 for L-Tyr-7-amido-4-carbamoylmethylcoumarin (pH 7.5, 37°C); Neisseria meningitidis [Weglarz-Tomczak 2013]
- 40 mM-1 s-1 for L-Leu-7-amido-4-carbamoylmethylcoumarin (pH 7.5, 37°C); Neisseria meningitidis [Weglarz-Tomczak 2013]
- 46 mM-1 s-1 for L-hLeu-7-amido-4-carbamoylmethylcoumarin (pH 7.5, 37°C); Neisseria meningitidis [Weglarz-Tomczak 2013]
- 466 mM-1 s-1 for Gly-7-amido-4-methylcoumarin (pH 8, 37°C); Trypanosoma congolense [Pillay 2013]
- 48.96 mM-1 s-1 for L-Met-7-amido-4-methylcoumarin (pH 8, 37°C); Trypanosoma congolense [Pillay 2013]
- 51 mM-1 s-1 for L-2-NaI-7-amido-4-carbamoylmethylcoumarin (pH 7.5, 37°C); Neisseria meningitidis [Weglarz-Tomczak 2013]
- 52 mM-1 s-1 for L-Nle-7-amido-4-carbamoylmethylcoumarin (pH 7.5, 37°C); Neisseria meningitidis [Weglarz-Tomczak 2013]
- 54 mM-1 s-1 for 6-Obzl-L-Nle-7-amido-4-carbamoylmethylcoumarin (pH 7.5, 37°C); Neisseria meningitidis [Weglarz-Tomczak 2013]
- 63 mM-1 s-1 for L-propargyl-Gly-7-amido-4-carbamoylmethylcoumarin (pH 7.5, 37°C); Neisseria meningitidis [Weglarz-Tomczak 2013]
- 686 mM-1 s-1 for Gly-7-amido-4-methylcoumarin (pH 8, 37°C); Trypanosoma congolense [Pillay 2013]
- 69 mM-1 s-1 for L-Lys-7-amido-4-carbamoylmethylcoumarin (pH 7.5, 37°C); Neisseria meningitidis [Weglarz-Tomczak 2013]
- 69.92 mM-1 s-1 for L-Met-7-amido-4-methylcoumarin (pH 8, 37°C); Trypanosoma congolense [Pillay 2013]
- 74 mM-1 s-1 for L-Met-7-amido-4-carbamoylmethylcoumarin (pH 7.5, 37°C); Neisseria meningitidis [Weglarz-Tomczak 2013]
- 77 mM-1 s-1 for L-hCha-7-amido-4-carbamoylmethylcoumarin (pH 7.5, 37°C); Neisseria meningitidis [Weglarz-Tomczak 2013]
- 79 mM-1 s-1 for L-hSer-7-amido-4-carbamoylmethylcoumarin (pH 7.5, 37°C); Neisseria meningitidis [Weglarz-Tomczak 2013]
- 82 mM-1 s-1 for L-allyl-Gly-7-amido-4-carbamoylmethylcoumarin (pH 7.5, 37°C); Neisseria meningitidis [Weglarz-Tomczak 2013]
- 85 mM-1 s-1 for L-2-amino-3-(2-benzothiazolyl)butyric acid-7-amido-4-carbamoylmethylcoumarin (pH 7.5, 37°C); Neisseria meningitidis [Weglarz-Tomczak 2013]

Specific activity:
- amino acid amides and amino acyl-p-nitroanilides as substrates, influence of organic solvents on substrate binding and hydrolysis; Sus scrofa [Wachsmuth 1966b]
- enzyme activities in membrane fractions of heat, kidney, lung, and adrenal gland from PEG-treated rats, acute salt-loaded rats, water-overloaded rats, salt-loaded rats, and water-deprived rats, overview; Rattus norvegicus [Gasparello-Clemente 2003]
- enzyme activity in native/untreated urine and in gel-filtrated urine; Homo sapiens [Taracha 2004]
- 0.00051 µmol/min/mg (plasma enzyme, 20°C); Rattus norvegicus [Agirregoitia 2005]
- 0.0016 µmol/min/mg (plasma enzyme, 20°C); Oncorhynchus mykiss [Agirregoitia 2005]
- 0.0017 µmol/min/mg (plasma enzyme, 37°C); Rattus norvegicus [Agirregoitia 2005]
- 0.0033 µmol/min/mg (plasma enzyme, 37°C); Oncorhynchus mykiss [Agirregoitia 2005]
- 0.0035 µmol/min/mg (normal healthy rats, membrane fraction of heart, APN-PI); Rattus norvegicus [Gasparello-Clemente 2003]
- 0.0043 µmol/min/mg (plasma enzyme, 20°C); Sparus aurata [Agirregoitia 2005]
- 0.006 µmol/min/mg; Spodoptera litura [Kaur 2007]
- 0.0081 µmol/min/mg (plasma enzyme, 37°C); Sparus aurata [Agirregoitia 2005]
- 0.0086 µmol/min/mg (normal healthy rats, membrane fraction of adrenal gland, APN-PI); Rattus norvegicus [Gasparello-Clemente 2003]
- 0.0115 µmol/min/mg (normal healthy rats, membrane fraction of kidney medulla, APN-PI); Rattus norvegicus [Gasparello-Clemente 2003]
- 0.019 µmol/min/mg (immobilized enzyme, substrate L-Phe-4-nitroanilide); Citrullus lanatus subsp. vulgaris [Barth 2005]
- 0.021 µmol/min/mg (immobilized enzyme, substrate L-Tyr-4-nitroanilide); Citrullus lanatus subsp. vulgaris [Barth 2005]
- 0.023 µmol/min/mg (immobilized enzyme, substrates L-Ala-4-nitroanilide or L-Arg-4-nitroanilide); Citrullus lanatus subsp. vulgaris [Barth 2005]
- 0.0238 µmol/min/mg (normal healthy rats, membrane fraction of lung, APN-PI); Rattus norvegicus [Gasparello-Clemente 2003]
- 0.044 µmol/min/mg (using L-Phe-L-Phe as substrate, in 25 mM sodium phosphate at pH 7.5); Escherichia coli [Addlagatta 2008]
- 0.046 µmol/min/mg (using L-Tyr-L-Phe as substrate, in 25 mM sodium phosphate at pH 7.5); Escherichia coli [Addlagatta 2008]
- 0.0891 µmol/min/mg (normal healthy rats, membrane fraction of kidney cortex, APN-PI); Rattus norvegicus [Gasparello-Clemente 2003]
- 0.12 µmol/min/mg (free enzyme, substrate L-Phe-4-nitroanilide); Citrullus lanatus subsp. vulgaris [Barth 2005]
- 0.142 µmol/min/mg (using L-Lys-L-Phe as substrate, in 25 mM sodium phosphate at pH 7.5); Escherichia coli [Addlagatta 2008]
- 0.15 µmol/min/mg (free enzyme, substrate L-Tyr-4-nitroanilide); Citrullus lanatus subsp. vulgaris [Barth 2005]
- 0.154 µmol/min/mg (using L-Ala-L-Phe as substrate, in 25 mM sodium phosphate at pH 7.5); Escherichia coli [Addlagatta 2008]
- 0.18 µmol/min/mg (free enzyme, substrate L-Arg-4-nitroanilide); Citrullus lanatus subsp. vulgaris [Barth 2005]
- 0.19 µmol/min/mg (free enzyme, substrate L-Ala-4-nitroanilide); Citrullus lanatus subsp. vulgaris [Barth 2005]
- 0.214 µmol/min/mg (using L-Arg-L-Phe as substrate, in 25 mM sodium phosphate at pH 7.5); Escherichia coli [Addlagatta 2008]
- 0.36 µmol/min/mg (free enzyme in presence of Tween 80, substrate L-Phe-4-nitroanilide); Citrullus lanatus subsp. vulgaris [Barth 2005]
- 0.46 µmol/min/mg (free enzyme in presence of Tween 80, substrate L-Tyr-4-nitroanilide); Citrullus lanatus subsp. vulgaris [Barth 2005]
- 0.55 µmol/min/mg (free enzyme in presence of Tween 80, substrate L-Arg-4-nitroanilide); Citrullus lanatus subsp. vulgaris [Barth 2005]
- 0.57 µmol/min/mg (free enzyme in presence of Tween 80, substrate L-Ala-4-nitroanilide); Citrullus lanatus subsp. vulgaris [Barth 2005]
- 0.6 µmol/min/mg (L-cystinyl-bis-Gly as substrate); Rattus norvegicus [Kozak 1982]
- 0.78 µmol/min/mg (Gly-2-naphthylamide as substrate); Escherichia coli [Yoshimoto 1988]
- 0.83 µmol/min/mg (value about, substrate L-Asp-7-amido-4-methylcoumarin); Escherichia coli [Bhosale 2010]
- 1.03 µmol/min/mg (cell extract); Rattus norvegicus [Acartuerk 2001]
- 1.38 µmol/min/mg (cell extract); Homo sapiens [Acartuerk 2001]
- 1.6 µmol/min/mg (Met-2-naphthylamide as substrate); Escherichia coli [Yoshimoto 1988]
- 1.6-15 µmol/min/mg (aminoacyl-4-nitroanilides as substrates); Streptococcus salivarius [Midwinter R.G.; Pritchard 1994]
- 1.67 µmol/min/mg (cell extract); Oryctolagus cuniculus [Acartuerk 2001]
- 1.68 µmol/min/mg (Ala-p-nitroanilide as substrate); Escherichia coli [Yoshimoto 1988]
- 105 µmol/min/mg (purified enzyme); Novosphingobium capsulatum [Byun 2001]
- 11.5 µmol/min/mg (Leu-p-nitroanilide as substrate); Rattus norvegicus [Kozak 1982]
- 11.7 µmol/min/mg (value about, substrate L-Gln-7-amido-4-methylcoumarin); Escherichia coli [Bhosale 2010]
- 116.7 µmol/min/mg (value about, substrate L-Leu-7-amido-4-methylcoumarin); Escherichia coli [Bhosale 2010]
- 13.1 µmol/min/mg (cell extract); Ovis aries [Acartuerk 2001]
- 144.5 µmol/min/mg (purified isozyme APN96, substrate L-Leu-4-nitroanilide); Bombyx mori [Shitomi 2006]
- 15 µmol/min/mg (value about, substrate L-Tyr-7-amido-4-methylcoumarin); Escherichia coli [Bhosale 2010]
- 150 µmol/min/mg; Brucella melitensis [Contreras-Rodriguez 2006]
- 16.7 µmol/min/mg (value about, substrate L-Thr-7-amido-4-methylcoumarin); Escherichia coli [Bhosale 2010]
- 18.3 µmol/min/mg (pH 7.0, 37°C); Streptomyces sp. [Hatanaka 2007]
- 190 µmol/min/mg (Leu-p-nitroanilide as substrate); Bombyx mori [Tomita 1994]
- 233.3 µmol/min/mg (value about, substrate L-Lys-4-nitroanilide); Escherichia coli [Bhosale 2010]
- 29 µmol/min/mg (Ala-p-nitroanilide as substrate); Sus scrofa [Maroux 1973]
- 3-3.9 µmol/min/mg (Leu5-enkephalin as substrate); Sus scrofa [Terashima 1995]
- 3.3 µmol/min/mg (value about, substrate L-Trp-7-amido-4-methylcoumarin); Escherichia coli [Bhosale 2010]
- 3.54 µmol/min/mg (Ala-2-naphthylamide as substrate); Escherichia coli [Yoshimoto 1988]
- 33.3 µmol/min/mg (value about, substrate L-Pro-7-amido-4-methylcoumarin); Escherichia coli [Bhosale 2010]
- 33.5 µmol/min/mg (Ala-Gly as substrate); Rattus norvegicus [Kozak 1982]
- 4 µmol/min/mg (Lys-4-methylcoumarin 7-amide as substrate); Streptococcus salivarius [Midwinter R.G.; Pritchard 1994]
- 4.8 µmol/min/mg (Leu-2-naphthylamide as substrate); Escherichia coli [Yoshimoto 1988]
- 5.7 µmol/min/mg (Leu-4-methylcoumarin 7-amide as substrate); Streptococcus salivarius [Midwinter R.G.; Pritchard 1994]
- 53 µmol/min/mg (purified enzyme); Mizuhopecten yessoensis [Umetsu 2003]
- 58.3 µmol/min/mg (value about, substrate L-Ala-L-Ala-L-Phe-7-amido-4-methylcoumarin); Escherichia coli [Bhosale 2010]
- 6.86 µmol/min/mg (purified enzyme, substrate L-Ala-2-naphthylamide); Cucumis sativus [Yamauchi 2001]
- 6.9 µmol/min/mg (Cys-Gly as substrate); Rattus norvegicus [Kozak 1982]
- 659 µmol/min/mg (purified enzyme); Bos taurus [Migita 2006]
- 8.15 µmol/min/mg (Phe-Gly as substrate); Rattus norvegicus [Kim 1976]
- 83.3 µmol/min/mg (value about, substrate L-Met-7-amido-4-methylcoumarin); Escherichia coli [Bhosale 2010]
- 9.1 µmol/min/mg (L-alpha-aminobutyryl-Gly as substrate); Rattus norvegicus [Kozak 1982]
- 9.65 µmol/min/mg (cell extract); Cavia porcellus [Acartuerk 2001]
- 91.7 µmol/min/mg (value about, substrate Gly-7-amido-4-methylcoumarin); Escherichia coli [Bhosale 2010]
- 964 µmol/min/mg (purified recombinant enzyme, substrate L-Ala-4-nitroanilide); Escherichia coli [Golich 2006]

Function:
- effect of tobacco smoke on lipid peroxidation, the lipid profile, and membrane-bound enzymatic activity in the first trimester of pregnancy, detailed overview; Homo sapiens [Bizon 2017]
- malfunction (amelioration of intrarenal angiotensin II type 2 receptor-mediated natriuresis in prehypertensive spontaneously hypertensive rats is achieved through inhibition of renal APN activity); Rattus norvegicus [Padia 2010]
- malfunction (deletion mutant displays lower growth during NDHT stress. Exogenous addition of casamino acid rescues the growth of pepN deletion mutant); Escherichia coli [Bhosale 2013]
- malfunction (down-regulation by RNAi results in a slightly reduced growth rate in procyclic parasites in vitro); Trypanosoma congolense [Pillay 2013]
- malfunction (inhibiting the expression of LAP with siRNA decreases cell viability); Homo sapiens [Gong 2016]
- physiological function (APN is a functional receptor for porcine coronaviruses); Sus scrofa [Liu 2009b]
- physiological function (aminopeptidase N is a putative receptor of Bacillus thuringiensis Cry11A toxin); Aedes aegypti [Chen 2009]
- physiological function (an early high increase in the excretion or activity of the enzyme in supernatant of urine from cisplatin-treated rats are correlated with the extent of renal damage); Rattus norvegicus [Quesada 2017]
- physiological function (intracellular LAP plays a role in the intrinsic drug resistance to cisplatin in cancer cells); Homo sapiens [Gong 2016]
- physiological function (membrane alanyl aminopeptidase N (APN) is a receptor for pea enation mosaic virus (PEMV) coat protein (CP) in the gut of the pea aphid, Acyrthosiphon pisum. PEMV virions specifically bind to APN. Aphid gut-derived brush border membrane vesicles, binding of recombinant CP-P-GFP construct compete with binding of GBP3.1, a peptide previously demonstrated to bind to APN in the aphid gut and to impede PEMV uptake into the hemocoel. GBP3.1 and PEMV bind to and compete for the same APN receptor); Acyrthosiphon pisum [Linz 2015]
- physiological function (porcine epidemic diarrhea virus and transmissible gastroenteritis virus use the host aminopeptidase N as the major receptor for cell entry, APN receptor density is an important factor in contributing to efficient porcine epidemic diarrhea virus infection); Sus scrofa [Nam 2010]

Expression:
- down-regulated (the rates of inhibition of APN expression by 0.004, 0.02, and 0.1 mM (S)-2-amino-N-((S)-1-(2-(hydroxyamino)-2-oxoethyl)-2,6-dioxopiperidin-3-yl)-3-phenylpropanamide are 26%, 59.1%, and 87.7%, respectively. Bestatin (0.1 mM) decreases the expression of APN in ES-2 cells by 62.4%); Homo sapiens [Cui 2010]
- up-regulated (increase of AlaAp in microvesicular and exosomal fractions from cisplatin-treated rats); Rattus norvegicus [Quesada 2017]

Localisation:
- intracellular distribution pattern; Homo sapiens [Alfalah 2006]
- brush border; Sus scrofa, Bombyx mori, Mus musculus, Homo sapiens, Rattus norvegicus [Bernkop-Schnurch 2001, Shitomi 2006, Kasman 2005, Shibata 2016]
- brush border membrane; Anopheles gambiae [Zhang 2008a]
- brush border membrane vesicle; Lymantria dispar, Acyrthosiphon pisum [Valaitis 2008, Linz 2015]
- cell surface; Homo sapiens, Mus musculus [Riemann 2005, Fontijn 2006, Gabrilovac 2004, Chang 2005, Cowburn 2006, Mina-Osorio 2005, Mina-Osorio 2006a, Bauvois 2006, Kasman 2005, Wentworth 2005, Saxena 2010, Cui 2010]
- cell surface (CD13); Homo sapiens [Turner 2004]
- cell surface (ectoenzyme); Homo sapiens [Xu 2005, Kunii 2005]
- cell surface (ectoenzyme, the enzyme has an N-terminal membrane anchor); Homo sapiens [Lendeckel 2004]
- cell surface (ectopeptidase); Homo sapiens [Thielitz 2004]
- cell surface (wild-type mature enzyme); Homo sapiens [Alfalah 2006]
- cytoplasm; Trypanosoma congolense [Pillay 2013]
- cytosol; Escherichia coli [McCaman 1982]
- cytosol (the enzyme is associated to the plasmam membrane at the cytosolic side); Pseudomonas aeruginosa [Jankiewicz 2003]
- endoplasmic reticulum (mannose-rich precursor enzyme form); Homo sapiens [Alfalah 2006]
- extracellular; Citrullus lanatus subsp. vulgaris, Cavia porcellus [Barth 2005, Krstanovic 2006]
- extracellular (association with extracellular matrix); Homo sapiens [Menrad 1993]
- extracellular (in microvesicular and exosomal fractions of urine); Rattus norvegicus [Quesada 2017]
- extracellular (plasma); Rattus norvegicus, Oncorhynchus mykiss, Sparus aurata [Agirregoitia 2005]
- extracellular (the enzyme is secreted); Novosphingobium capsulatum [Byun 2001]
- extracellular (urine); Homo sapiens [Taracha 2004]
- Golgi apparatus (wild-type mature enzyme); Homo sapiens [Alfalah 2006]

References:
[Luciani 1998] Luciani, N.; Marie-Claire, C.; Ruffet, E.; Beaumont, A.; Roques, B.P.; Fournie-Zaluski, M.C. Characterization of Glu350 as a critical residue involved in the N-terminal amine binding site of aminopeptidase N (EC 3.4.11.2): insights into its mechanism of action (1998), Biochemistry, 37, 686-692.
[Menrad 1993] Menrad, A.; Speicher, D.; Wacker, J.; Herlyn, M. Biochemical and functional characterization of aminopeptidase N expressed by human melanoma cells (1993), Cancer Res., 53, 1450-1455.
[Terashima 1995] Terashima, H.; Bunnett, N.W. Purification and characterization of aminopeptidase M from muscle and mucosa of the pig intestine (1995), J. Gastroenterol., 30, 696-704.
[Midwinter R.G.; Pritchard 1994] Midwinter R.G.; Pritchard, G.G. Aminopeptidase N from Streptococcus salivarius subsp. thermophilus NCDO 573: purification and properties (1994), J. Appl. Bacteriol., 77, 288-295.
[Kozak 1982] Kozak, E.M.; Tate, S.S. Glutathione-degrading enzymes of microvillus membranes (1982), J. Biol. Chem., 257, 6322-6327.
[Maroux 1973] Maroux, S.; Louvard, D.; Baratti, J. The aminopeptidase from hog intestinal brush border (1973), Biochim. Biophys. Acta, 321, 282-295.
[Wachsmuth 1966a] Wachsmuth, E.D.; Fritze, I.; Pfleiderer, G. An aminopeptidase occurring in pig kidney. I. An improved method of preparation. Physical and enzymic properties (1966), Biochemistry, 5, 169-174.
[Kim 1976] Kim, Y.S.; Brophy, E.J. Rat intestinal brush border membrane peptidases. I. Solubilization, purification, and physicochemical properties of two different forms of the enzyme (1976), J. Biol. Chem., 251, 3199-3205.
[Wachsmuth 1966b] Wachsmuth, E.D.; Fritze, I.; Pfleiderer, G. An aminopeptidase occurring in pig kidney. II. A study on the mechanism of the hydrolysis (1966), Biochemistry, 5, 175-182.
[Tokioka-Terao 1984] Tokioka-Terao, M.; Hiwada, K.; Kokubu, T. Purification and characterization of aminopeptidase N from human plasma (1984), Enzyme, 32, 65-75.
[Tomita 1994] Tomita, M.; Obara, H.; Takesue, Y.; Tamura, H.O.; Miyajima, S.; Taguchi, R.; Ikezawa, H. The interaction of human serum albumin in the native and fully reduced states with apolipoprotein E, serum amyloid protein and very low density lipoproteins from human plasma (1994), Int. J. Biochem., 26, 977-986.
[Yoshimoto 1988] Yoshimoto, T.; Tamesa, Y.; Gushi, K.; Murayama, N.; Tsuru, D. An aminopeptidase N from Escherichia coli HB1010: Purification and demonstration that the enzyme possesses arylamidase and peptidase activities (1988), Agric. Biol. Chem., 52, 217-225.
[McCaman 1982] McCaman, M.T.; Villarejo, M.R. Structured and catalytic properties of peptidase N from Escherichia coli K-12 (1982), Arch. Biochem. Biophys., 213, 384-394.
[Byun 2001] Byun, T; Tang, M.; Sloma, A.; Brown, K.M.; Marumoto, C.; Fujii, M.; Blinkovsky, A.M. Aminopeptidase from Sphingomonas capsulata (2001), J. Biol. Chem., 276, 17902-17907.
[Acartuerk 2001] Acartuerk, F.; Parlatan, Z.I.; Saracoglu, O.F. Comparison of vaginal aminopeptidase enzymatic activities in various animals and in humans (2001), J. Pharm. Pharmacol., 53, 1499-1504.
[Bernkop-Schnurch 2001] Bernkop-Schnurch, A.; Zarti, H.; Walker, G.F. Thiolation of polycarbophil enhances its inhibition of intestinal brush border membrane bound aminopeptidase N (2001), J. Pharm. Sci., 90, 1907-1914.
[Barth 2005] Barth, A.; Siekel, P.; Sedlarova, E.; Valent, A.; Tokhtaeva, E. Study of immobilized and extracellular aminopeptidases of watermelon (2005), Acta Histochem., 107, 253-259.
[Jankiewicz 2003] Jankiewicz, U.; Bielawski, W. The properties and functions of bacterial aminopeptidases (2003), Acta Microbiol. Pol., 52, 217-231.
[Taracha 2004] Taracha, E.; Habrat, B.; Lehner, M.; Wislowska, A.; Woronowicz, B.T.; Bogulas, M.; Charewicz, J.; Markuszewski, C.; Plaznik, A. Alanine aminopeptidase activity in urine: a new marker of chronic alcohol abuse? (2004), Alcohol. Clin. Exp. Res., 28, 729-735.
[Lendeckel 2004] Lendeckel, U.; Bukowska, A.; Laettig, J.H.; Brandt, W. Alanyl-aminopeptidases in human T cells. Structures and functions (2004), Aminopeptidases in Biology and Disease (Hooper, N. M. ; Lendechel, U. , eds. ), 2, 201-227.
[Thielitz 2004] Thielitz, A.; Bukowska, A.; Wolke, C.; Vetter, R.; Lendeckel, U.; Wrenger, S.; Hashimoto, Y.; Ansorge, S.; Gollnick, H.; Reinhold, D. Identification of extra- and intracellular alanyl aminopeptidases as new targets to modulate keratinocyte growth and differentiation (2004), Biochem. Biophys. Res. Commun., 321, 795-801.
[Riemann 2005] Riemann, D.; Tcherkes, A.; Hansen, G.H.; Wulfaenger, J.; Blosz, T.; Danielsen, E.M. Functional co-localization of monocytic aminopeptidase N/CD13 with the Fc gamma receptors CD32 and CD64 (2005), Biochem. Biophys. Res. Commun., 331, 1408-1412.
[Yamauchi 2001] Yamauchi, Y.; Ejiri, Y.; Tanaka, K. Purification of an aminopeptidase preferentially releasing N-terminal alanine from cucumber leaves and its identification as a plant aminopeptidase N (2001), Biosci. Biotechnol. Biochem., 65, 2802-2805.
[Migita 2006] Migita, K.; Nishimura, T. Purification and characterization of a Cl--activated aminopeptidase from bovine skeletal muscle (2006), Biosci. Biotechnol. Biochem., 70, 1110-1117.
[Fontijn 2006] Fontijn, D.; Duyndam, M.C.; van Berkel, M.P.; Yuana, Y.; Shapiro, L.H.; Pinedo, H.M.; Broxterman, H.J.; Boven, E. CD13/Aminopeptidase N overexpression by basic fibroblast growth factor mediates enhanced invasiveness of 1F6 human melanoma cells (2006), Br. J. Cancer, 94, 1627-1636.
[Umetsu 2003] Umetsu, H.; Arai, M.; Ota, T.; Kudo, R.; Sugiura, H.; Ishiyama, H.; Sasaki, K. Purification and properties of an aminopeptidase from the mid-gut gland of scallop (Patinopecten yessoensis) (2003), Comp. Biochem. Physiol. B, 136B, 935-942.
[Xu 2005] Xu, W.; Li, Q. Progress in the development of aminopeptidase N (APN/CD13) inhibitors (2005), Curr. Med. Chem., 5, 281-301.
[Turner 2004] Turner, A.J. Membrane alanyl aminopeptidase (2004), Handbook of Proteolytic Enzymes (Barrett, J. ; Rawlings, N. D. ; Woessner, J. F. , eds. ), 1, 289-294.
[Gabrilovac 2004] Gabrilovac, J.; Cupic, B.; Breljak, D.; Zekusic, M.; Boranic, M. Expression of CD13/aminopeptidase N and CD10/neutral endopeptidase on cultured human keratinocytes (2004), Immunol. Lett., 91, 39-47.
[Chang 2005] Chang, Y.W.; Chen, S.C.; Cheng, E.C.; Ko, Y.P.; Lin, Y.C.; Kao, Y.R.; Tsay, Y.G.; Yang, P.C.; Wu, C.W.; Roffler, S.R. CD13 (aminopeptidase N) can associate with tumor-associated antigen L6 and enhance the motility of human lung cancer cells (2005), Int. J. Cancer, 116, 243-252.
[Shitomi 2006] Shitomi, Y.; Hayakawa, T.; Hossain, D.M.; Higuchi, M.; Miyamoto, K.; Nakanishi, K.; Sato, R.; Hori, H. A novel 96-kDa aminopeptidase localized on epithelial cell membranes of Bombyx mori midgut, which binds to Cry1Ac toxin of Bacillus thuringiensis (2006), J. Biochem., 139, 223-233.
[Alfalah 2006] Alfalah, M.; Krahn, M.P.; Wetzel, G.; von Horsten, S.; Wolke, C.; Hooper, N.; Kalinski, T.; Krueger, S.; Naim, H.Y.; Lendeckel, U. A mutation in aminopeptidase N (CD13) isolated from a patient suffering from leukemia leads to an arrest in the endoplasmic reticulum (2006), J. Biol. Chem., 281, 11894-11900.
[Cowburn 2006] Cowburn, A.S.; Sobolewski, A.; Reed, B.J.; Deighton, J.; Murray, J.; Cadwallader, K.A.; Bradley, J.R.; Chilvers, E.R. Aminopeptidase N (CD13) regulates tumor necrosis factor-alpha-induced apoptosis in human neutrophils (2006), J. Biol. Chem., 281, 12458-12467.
[Agirregoitia 2005] Agirregoitia, N.; Laiz-Carrion, R.; Varona, A.; Rio, M.P.; Mancera, J.M.; Irazusta, J. Distribution of peptidase activity in teleost and rat tissues (2005), J. Comp. Physiol. B, 175, 433-444.
[Mina-Osorio 2005] Mina-Osorio, P.; Ortega, E. Aminopeptidase N (CD13) functionally interacts with FcgammaRs in human monocytes (2005), J. Leukocyte Biol., 77, 1008-1017.
[Mina-Osorio 2006a] Mina-Osorio, P.; Shapiro, L.H.; Ortega, E. CD13 in cell adhesion: aminopeptidase N (CD13) mediates homotypic aggregation of monocytic cells (2006), J. Leukocyte Biol., 79, 719-730.
[Kunii 2005] Kunii, R.; Nemoto, E.; Kanaya, S.; Tsubahara, T.; Shimauchi, H. Expression of CD13/aminopeptidase N on human gingival fibroblasts and up-regulation upon stimulation with interleukin-4 and interleukin-13 (2005), J. Periodontal Res., 40, 138-146.
[Bauvois 2006] Bauvois, B.; Dauzonne, D. Aminopeptidase-N/CD13 (EC 3.4.11.2) inhibitors: chemistry, biological evaluations, and therapeutic prospects (2006), Med. Res. Rev., 26, 88-130.
[Gasparello-Clemente 2003] Gasparello-Clemente, E.; Casis, L.; Varona, A.; Gil, J.; Irazusta, J.; Silveira, P.F. Aminopeptidases in visceral organs during alterations in body fluid volume and osmolality (2003), Peptides, 24, 1367-1372.
[Krstanovic 2006] Krstanovic, M.; Brgles, M.; Halassy, B.; Frkanec, R.; Vrdoljak, A.; Branovic, K.; Tomasic, J.; Benedetti, F. Purification and characterization of L,(L/D)-aminopeptidase from guinea pig serum (2006), Prep. Biochem. Biotechnol., 36, 175-195.
[Golich 2006] Golich, F.C.; Han, M.; Crowder, M.W. Over-expression, purification, and characterization of aminopeptidase N from Escherichia coli (2006), Protein Expr. Purif., 47, 634-639.
[Kasman 2005] Kasman, L.M. CD13/aminopeptidase N and murine cytomegalovirus infection (2005), Virology, 334, 1-9.
[Wentworth 2005] Wentworth, D.E.; Tresnan, D.B.; Turner, B.C.; Lerman, I.R.; Bullis, B.; Hemmila, E.M.; Levis, R.; Shapiro, L.H.; Holmes, K.V. Cells of human aminopeptidase N (CD13) transgenic mice are infected by human coronavirus-229E in vitro, but not in vivo (2005), Virology, 335, 185-197.
[Hatanaka 2007] Hatanaka, T.; Arima, J.; Uraji, M.; Uesugi, Y.; Iwabuchi, M. Characterization, cloning, sequencing, and expression of an aminopeptidase N from Streptomyces sp. TH-4 (2007), Appl. Microbiol. Biotechnol., 74, 347-356.
[Contreras-Rodriguez 2006] Contreras-Rodriguez, A.; Seleem, M.N.; Schurig, G.G.; Sriranganathan, N.; Boyle, S.M.; Lopez-Merino, A. Cloning, expression and characterization of immunogenic aminopeptidase N from Brucella melitensis (2006), FEMS Immunol. Med. Microbiol., 48, 252-256.
[John 2008] John, H.; John, S.; Forssmann, W.G. Kinetic studies on aminopeptidase M-mediated degradation of human hemorphin LVV-H7 and its N-terminally truncated products (2008), J. Pept. Sci., 14, 797-803.
[Kaur 2007] Kaur, R.; Agrawal, N.; Bhatnagar, R. Purification and characterization of aminopeptidase N from Spodoptera litura expressed in Sf21 insect cells (2007), Protein Expr. Purif., 54, 267-274.
[Zhang 2008a] Zhang, R.; Hua, G.; Andacht, T.M.; Adang, M.J. A 106-kDa aminopeptidase is a putative receptor for Bacillus thuringiensis Cry11Ba toxin in the mosquito Anopheles gambiae (2008), Biochemistry, 47, 11263-11272.
[Addlagatta 2008] Addlagatta, A.; Gay, L.; Matthews, B.W. Structural basis for the unusual specificity of Escherichia coli aminopeptidase N (2008), Biochemistry, 47, 5303-5311.
[Valaitis 2008] Valaitis, A.P. Bacillus thuringiensis pore-forming toxins trigger massive shedding of GPI-anchored aminopeptidase N from gypsy moth midgut epithelial cells (2008), Insect Biochem. Mol. Biol., 38, 611-618.
[Bhosale 2010] Bhosale, M.; Pande, S.; Kumar, A.; Kairamkonda, S.; Nandi, D. Characterization of two M17 family members in Escherichia coli, Peptidase A and Peptidase B (2010), Biochem. Biophys. Res. Commun., 395, 76-81.
[Saxena 2010] Saxena, A.; Rai, A.; Raina, V.; Seth, T.; Mitra, D.K. Expression of CD13/aminopeptidase N in precursor B-cell leukemia: role in growth regulation of B cells (2010), Cancer Immunol. Immunother., 59, 125-135.
[Cui 2010] Cui, S.X.; Qu, X.J.; Gao, Z.H.; Zhang, Y.S.; Zhang, X.F.; Zhao, C.R.; Xu, W.F.; Li, Q.B.; Han, J.X. Targeting aminopeptidase N (APN/CD13) with cyclic-imide peptidomimetics derivative CIP-13F inhibits the growth of human ovarian carcinoma cells (2010), Cancer Lett., 292, 153-162.
[Padia 2010] Padia, S.H.; Howell, N.L.; Kemp, B.A.; Fournie-Zaluski, M.C.; Roques, B.P.; Carey, R.M. Intrarenal aminopeptidase N inhibition restores defective angiotensin II type 2-mediated natriuresis in spontaneously hypertensive rats (2010), Hypertension, 55, 474-480.
[Chen 2009] Chen, J.; Aimanova, K.G.; Pan, S.; Gill, S.S. Identification and characterization of Aedes aegypti aminopeptidase N as a putative receptor of Bacillus thuringiensis Cry11A toxin (2009), Insect Biochem. Mol. Biol., 39, 688-696.
[Liu 2009b] Liu, B.; Li, G.; Sui, X.; Yin, J.; Wang, H.; Ren, X. Expression and functional analysis of porcine aminopeptidase N produced in prokaryotic expression system (2009), J. Biotechnol., 141, 91-96.
[Nam 2010] Nam, E.; Lee, C. Contribution of the porcine aminopeptidase N (CD13) receptor density to porcine epidemic diarrhea virus infection (2010), Vet. Microbiol., 144, 41-50.
[Weglarz-Tomczak 2013] Weglarz-Tomczak, E.; Poreba, M.; Byzia, A.; Berlicki, L.; Nocek, B.; Mulligan, R.; Joachimiak, A.; Drag, M.; Mucha, A. An integrated approach to the ligand binding specificity of Neisseria meningitidis M1 alanine aminopeptidase by fluorogenic substrate profiling, inhibitory studies and molecular modeling (2013), Biochimie, 95, 419-428.
[Pillay 2013] Pillay, D.; Boulange, A.F.; Coustou, V.; Baltz, T.; Coetzer, T.H. Recombinant expression and biochemical characterisation of two alanyl aminopeptidases of Trypanosoma congolense (2013), Exp. Parasitol., 135, 675-684.
[Bhosale 2013] Bhosale, M.; Kumar, A.; Das, M.; Bhaskarla, C.; Agarwal, V.; Nandi, D. Catalytic activity of Peptidase N is required for adaptation of Escherichia coli to nutritional downshift and high temperature stress (2013), Microbiol. Res., 168, 56-64.
[Shibata 2016] Shibata, M.; Koike, M.; Kusumi, S.; Sato, N.; Uchiyama, Y. A specific tripeptidyl substrate for tripeptidyl peptidase activity is effectively hydrolyzed by alanyl aminopeptidase/aminopeptidase N/CD13 in the rat kidney (2016), Arch. Histol. Cytol., 76, 1-8 .
[Gong 2016] Gong, Q.; Shi, W.; Li, L.; Ma, H. Leucine aminopeptidase may contribute to the intrinsic resistance of cancer cells toward cisplatin as revealed by an ultrasensitive fluorescent probe (2016), Chem. Sci., 7, 788-792 .
[Bizon 2017] Bizon, A.; Milnerowicz, H. The effect of passive and active exposure to tobacco smoke on lipid profile parameters and the activity of certain membrane enzymes in the blood of women in the first trimester of pregnancy (2017), Environ. Toxicol. Pharmacol., 53, 74-80 .
[Linz 2015] Linz, L.B.; Liu, S.; Chougule, N.P.; Bonning, B.C. In vitro evidence supports membrane alanyl aminopeptidase N as a receptor for a plant virus in the pea aphid vector (2015), J. Virol., 89, 11203-11212 .
[Quesada 2017] Quesada, A.; Segarra, A.B.; Montoro-Molina, S.; de Gracia, M.D.; Osuna, A.; O'Valle, F.; Gomez-Guzman, M.; Vargas, F.; Wangensteen, R. Glutamyl aminopeptidase in microvesicular and exosomal fractions of urine is related with renal dysfunction in cisplatin-treated rats (2017), PLoS ONE, 12, e0175462 .